L-lysine biosynthesis via DAP pathway in Burkholderia mallei (strain ATCC 23344)

Class: Amino-acid biosynthesis

Sub-pathway: (S)-tetrahydrodipicolinate from L-aspartate
Step 4 of 4: 4-hydroxy-tetrahydrodipicolinate reductase, gene dapB (BMA2456), UniProt Q62H17, EC 1.17.1.8
  (S)-2,3,4,5-tetrahydrodipicolinate + NAD(+) + H2O = (2S,4S)-4-hydroxy-2,3,4,5-tetrahydrodipicolinate + NADH + H(+) [RHEA:35323]
  (S)-2,3,4,5-tetrahydrodipicolinate + NADP(+) + H2O = (2S,4S)-4-hydroxy-2,3,4,5-tetrahydrodipicolinate + NADPH + H(+) [RHEA:35331]
  Location: Cytoplasm
  Evidence for the pathway: by sequence model

Sub-pathway: LL-2,6-diaminopimelate from (S)-tetrahydrodipicolinate (succinylase route)
Step 1 of 3: 2,3,4,5-tetrahydropyridine-2,6-dicarboxylate N-succinyltransferase, gene dapD (BMA1566), UniProt Q62JB3, EC 2.3.1.117
  (S)-2,3,4,5-tetrahydrodipicolinate + succinyl-CoA + H2O = (S)-2-succinylamino-6-oxoheptanedioate + CoA [RHEA:17325]
  Location: Cytoplasm
  Evidence for the pathway: by sequence model
Step 3 of 3: Succinyl-diaminopimelate desuccinylase, gene dapE (BMA1568), UniProt Q62JB1, EC 3.5.1.18
  N-succinyl-(2S,6S)-2,6-diaminopimelate + H2O = (2S,6S)-2,6-diaminopimelate + succinate [RHEA:22608]
  Cofactors: Zn(2+), Co(2+)
  Evidence for the pathway: by sequence model

Sub-pathway: DL-2,6-diaminopimelate from LL-2,6-diaminopimelate
Step 1 of 1: Diaminopimelate epimerase, gene dapF (BMA3260), UniProt Q62EZ3, EC 5.1.1.7
  (2S,6S)-2,6-diaminopimelate = meso-2,6-diaminopimelate [RHEA:15393]
  Location: Cytoplasm
  Function: Catalyzes the stereoinversion of LL-2,6-diaminopimelate (L,L-DAP) to meso-diaminopimelate (meso-DAP), a precursor of L-lysine and an essential component of the bacterial peptidoglycan.
  Evidence for the pathway: by sequence model
